A biochemical reaction

## Equation
Daidzin + H2O <=> Daidzein + beta-D-Glucose

## Compounds
H2O (C00001, H2O)
beta-D-Glucose (C00221, C6H12O6)
Daidzein (C10208, C15H10O4)
Daidzin (C10216, C21H20O9)

## Substrate-product pairs
Daidzein / Daidzin (RC00171)

## Pathways
Degradation of flavonoids (map00946)
Metabolic pathways (map01100)

Name of this reaction: daidzein 7-O-glucoside glucohydrolase
KEGG reaction R13051

## Enzymes
beta-glucosidase (EC 3.2.1.21)

## Orthologs
beta-glucosidase (bglX, K05349): Arabidopsis AT3G47000, AT3G47010, AT3G47040, AT5G04885, AT5G20940, AT5G20950; E. coli bglX
beta-glucosidase (bglB, K05350): human GBA3; Arabidopsis BGLU45, BGLU46, BGLU43, BGLU44, BGLU47

## References
Guadamuro L et al. Characterization of four beta-glucosidases acting on isoflavone-glycosides from Bifidobacterium pseudocatenulatum IPLA 36007. Food Res Int 100:522-528 (2017) PMID:28873716
